DUMP biosynthesis in Shigella flexneri serotype 5b (strain 8401)

Class: Pyrimidine metabolism

Sub-pathway: dUMP from dCTP (dUTP route)
Step 1 of 2: dCTP deaminase, gene dcd (SFV_2124), UniProt Q0T366, EC 3.5.4.13
  dCTP + H2O + H(+) = dUTP + NH4(+) [RHEA:22680]
  Function: Catalyzes the deamination of dCTP to dUTP.
  Evidence for the pathway: by sequence model
Step 2 of 2: Deoxyuridine 5'-triphosphate nucleotidohydrolase, gene dut (SFV_3890), UniProt Q0SYG7, EC 3.6.1.23
  dUTP + H2O = dUMP + diphosphate + H(+) [RHEA:10248]
  Cofactors: Mg(2+)
  Evidence for the pathway: by sequence model
